A KEGG ortholog group

[Reactions catalysed]
  6-Deoxocastasterone + Oxygen + [Reduced NADPH---hemoprotein reductase] <=> 6alpha-Hydroxycastasterone + H2O + [Oxidized NADPH---hemoprotein reductase] (R07450)
  6alpha-Hydroxycastasterone + Oxygen + [Reduced NADPH---hemoprotein reductase] <=> Castasterone + 2 H2O + [Oxidized NADPH---hemoprotein reductase] (R07451)
  6-Deoxoteasterone + 2 Oxygen + 2 [Reduced NADPH---hemoprotein reductase] <=> Teasterone + 3 H2O + 2 [Oxidized NADPH---hemoprotein reductase] (R07455)
  3-Dehydro-6-deoxoteasterone + 2 Oxygen + 2 [Reduced NADPH---hemoprotein reductase] <=> 3-Dehydroteasterone + 3 H2O + 2 [Oxidized NADPH---hemoprotein reductase] (R07457)
  6-Deoxotyphasterol + 2 Oxygen + 2 [Reduced NADPH---hemoprotein reductase] <=> Typhasterol + 3 H2O + 2 [Oxidized NADPH---hemoprotein reductase] (R07458)
  6-Deoxocastasterone + 2 Oxygen + 2 [Reduced NADPH---hemoprotein reductase] <=> Castasterone + 3 H2O + 2 [Oxidized NADPH---hemoprotein reductase] (R10669)

[Pathways]
  Brassinosteroid biosynthesis (map00905)
  Metabolic pathways (map01100)
  Biosynthesis of secondary metabolites (map01110)

[Modules]
  Castasterone biosynthesis, plants, campesterol => castasterone (M00371)

[Functional classification]
  KEGG Orthology (KO) > Brite Hierarchies > Protein families: metabolism > Cytochrome P450
  Enzymes > 1. Oxidoreductases > 1.14  Acting on paired donors, with incorporation or reduction of molecular oxygen > 1.14.14  With reduced flavin or flavoprotein as one donor, and incorporation of one atom of oxygen into the other donor > 1.14.14.179  this ortholog
  Cytochrome P450 > Cytochrome P450, plant type > CYP85 family

Name of this ortholog: brassinosteroid 6-oxygenase
KEGG ortholog K09590
Symbol: CYP85A1, BR6OX1
EC: 1.14.14.179

[Genes in model organisms]
  Arabidopsis thaliana (thale cress): BR6OX1
  Oryza sativa japonica (Japanese rice): CYP85A1

[References]
  Shimada Y et al. Brassinosteroid-6-oxidases from Arabidopsis and tomato catalyze multiple C-6 oxidations in brassinosteroid biosynthesis. Plant Physiol 126:770-9 (2001) doi:10.1104/pp.126.2.770
